Curated chemical-gene interactions, Comparative Toxicogenomics Database
Organism: Rattus norvegicus

The compound results in increased expression of mRNA:
- F2r (PMID 11733402)

Interactions in context:
- the compound promotes the reaction [F2 protein results in increased expression of F3 mRNA] (PMID 11733402)
- Mifepristone inhibits the reaction [the compound results in increased expression of F2R mRNA] (PMID 11733402)

Compound: etonogestrel (MeSH C044815)
